Organism: Mus musculus

Receptors in cell-cell communication lists:
Erap1 (Endoplasmic reticulum aminopeptidase 1): listed by Cain 2020, LIANA mouse consensus, NicheNet v1, OmniPath ligrecextra; PMID 32196115, 16407280

Ligand: Nucb2
Protein name: Nucleobindin-2